Neural regulations of the tumor microenvironment
Neural regulations of the tumor microenvironment. Anthony C. Restaino, et al. FASEB Bioadv. 2022 Jan;4(1):29-42. PMC8728107, F1

β‐adrenergic signaling in tumor cells. Various studies have identified β‐adrenergic signaling as a mediator of tumor cell proliferation. Here we outline downstream components of the β‐adrenergic signaling pathway involved in these aspects of tumor biology. Created with BioRender.com

Possible Homo sapiens genes, matched automatically to the figure's text: GATA1, SRC, STAT3
